Organism: Saccharomyces cerevisiae S288C
Source: CYC2008 curated catalogue

Subunits:
- SPT4
- SPT5

Method: Affinity Capture-Western
References: PMID 9450930

Complex: DSIF complex